Automatic matches of the figure's words to Homo sapiens gene names (unchecked): ITCH, SMO, PTCH1, CTD

Caption: Role of Itch in Type I non-canonical Hh pathway. (A) In the absence of Hh, PTCH1 recruits a pro-apoptotic complex, including DRAL, TUCAN1 and Caspase 9, to its C-Terminal Domain (CTD). The activation of the Caspase 9 promotes the cleavage of the PTCH1 CTD by the Caspase 3, leading to irreversible commitment to cell death. (B) In the presence of Itch, the Lys1413 at the PTCH1 CTD is ubiquitylated, leading to the internalization and degradation of the PTCH1 and to the impairment of its pro-apoptotic activity.
Paper: Targeting Hedgehog Signalling through the Ubiquitylation Process: The Multiple Roles of the HECT-E3 Ligase Itch. Paola Infante, et al. Cells. 2019 Feb;8(2):98. PMC6407099, F4
Pathway figure: Role of Itch in Type I non-canonical Hh pathway
